Mechanistic illustration of vitamin C-regulated signaling in endothelial cells
Vitamin C in Cardiovascular Disease: From Molecular Mechanisms to Clinical Evidence and Therapeutic Applications. Yichen Xu, et al. Antioxidants (Basel). 2025 May;14(5). PMC12108419, F3

Mechanistic illustration of vitamin C-regulated signaling in endothelial cells. Vitamin C attenuates oxidative stress by inhibiting NADPH oxidase and reducing reactive oxygen species (ROS) generation. It activates antioxidant pathways through Nrf2, while suppressing pro-inflammatory NF-κB signaling. It also facilitates eNOS activation by regenerating tetrahydrobiopterin (BH4), enhancing nitric oxide (NO) bioavailability. Furthermore, vitamin C promotes HIF-1α degradation via prolyl hydroxylase (PHD)-mediated hydroxylation and disrupts Keap1-Nrf2 binding, enhancing antioxidant gene transcription. Abbreviations: ROS: reactive oxygen species; eNOS: endothelial nitric oxide synthase; NO: nitric oxide; Nrf2: nuclear factor erythroid 2-related factor 2; NF-κB: nuclear factor-κB; BH4: tetrahydrobiopterin; HIF-1α: hypoxia-inducible factor-1α; PHD: prolyl hydroxylase

Possible Homo sapiens genes, matched automatically to the figure's text: SLC23A1, SLC23A2, NOS3, ENO4, GABPA, NFE2L2, KEAP1, DECR1, NFKB1, HIF1A
